Naphthalene degradation in an organism that the file does not name
Subsystem of OptFlux repository model iCyc792, a genome-scale metabolic model of an organism that the file does not name. It holds 2 reactions and 2 genes.
The model file names no subsystems; reactions are grouped by the subsystem or pathway that their identifiers have in BiGG, VMH, KEGG or MetaCyc, so a group may be only a fragment of its pathway.

reaction | equation | compartment | EC | gene rule | PMID
alcohol:NAD+ oxidoreductase | NAD + (2-Naphthyl)methanol <-> NADH + H+ + 2-Naphthaldehyde | cytosol | 1.1.1.1 | (PCC7424_3674) and (PCC7424_5216) | -
alcohol:NAD+ oxidoreductase | NAD + 1-Naphthalenemethanol <-> NADH + H+ + 1-Naphthaldehyde | cytosol | 1.1.1.1 | (PCC7424_3674) and (PCC7424_5216) | -